MNXR123447: kaempferol 3-glucoside 7-rhamnosyltransferase

Reaction: UDP + kaempferol 3-O-beta-D-glucopyranosyl-7-O-alpha-L-rhamnopyranoside = UDP-beta-L-rhamnose + kaempferol 3-O-beta-D-glucoside
Mass and charge balanced.
Compounds:
- UDP (MNXM1102128; chebi:58223), C9H11N2O12P2, charge -3, SMILES O=C1C=CN([C@@H]2O[C@H](COP(=O)([O-])OP(=O)([O-])[O-])[C@@H](O)[C@H]2O)C(=O)N1
- kaempferol 3-O-beta-D-glucopyranosyl-7-O-alpha-L-rhamnopyranoside (MNXM1370944; chebi:68882), C27H30O15, charge 0, SMILES C[C@@H]1O[C@@H](OC2=CC(O)=C3C(=O)C(O[C@@H]4O[C@H](CO)[C@@H](O)[C@H](O)[C@H]4O)=C(C4=CC=C(O)C=C4)OC3=C2)[C@H](O)[C@H](O)[C@H]1O
- UDP-beta-L-rhamnose (MNXM1104675; chebi:83836), C15H22N2O16P2, charge -2, SMILES C[C@@H]1O[C@H](OP(=O)([O-])OP(=O)([O-])OC[C@H]2O[C@@H](N3C=CC(=O)NC3=O)[C@H](O)[C@@H]2O)[C@H](O)[C@H](O)[C@H]1O
- kaempferol 3-O-beta-D-glucoside (MNXM1371610; chebi:169942), C21H19O11, charge -1, SMILES O=C1C(O[C@@H]2O[C@H](CO)[C@@H](O)[C@H](O)[C@H]2O)=C(C2=CC=C(O)C=C2)OC2=C1C(O)=CC([O-])=C2
EC numbers: 2.4.1

The same reaction in each source database:
- MetaCyc RXN1F-443 (kaempferol 3-glucoside 7-rhamnosyltransferase): UDP-beta-L-rhamnose + kaempferol 3-O-beta-D-glucoside => kaempferol-3-O-beta-D-glucopyranoside-7-O-alpha-L-rhamnopyranoside + UDP
- ModelSEED rxn31008 (RXN1F-443; kaempferol 3-glucoside 7-rhamnosyltransferase; reac_1199): H+ + UDP-L-rhamnose + Kaempferol 3-O-glucoside = UDP + kaempferol-3-O-glucopyranoside-7-O-rhamnopyranoside
